MNXR135963: Phospholipase A2 (phosphatidate, n-C16:1) (periplasm)

Reaction: hexadecenoate (MNXM900) + 1-hexadec-9-enoyl-sn-glycerol 3-phosphate (MNXM91047) = 1,2-dihexadec-9-enoyl-sn-glycerol 3-phosphate (MNXM90510) + H2O (WATER)
Not balanced or not checked.
Compounds:
- hexadecenoate (MNXM900; seedM:cpd15237)
- 1-hexadec-9-enoyl-sn-glycerol 3-phosphate (MNXM91047; biggM:1hdec9eg3p)
- 1,2-dihexadec-9-enoyl-sn-glycerol 3-phosphate (MNXM90510; biggM:pa161), C35H64O8P, charge -1, SMILES CCCCCCC=CCCCCCCCC(=O)OCC(COP(=O)([O-])O)OC(=O)CCCCCCCC=CCCCCCC
- H2O (WATER; mnx:WATER), H2O, charge 0, SMILES [H]O[H]
EC numbers: 3.1.1.4 (phospholipase A2)

The same reaction in each source database:
- ModelSEED rxn09148 (Phospholipase A2 (phosphatidate, n-C16:1) (periplasm); PLIPA2A161pp; Phospholipase A2 (phosphatidate, n-C16:1)): H2O + 1,2-dihexadec-9-enoyl-sn-glycerol 3-phosphate = H+ + hexadecenoate + 1-hexadec-9-enoyl-sn-glycerol 3-phosphate
